EC 1.21.98.4: PqqA peptide cyclase (BRENDA)
Synonyms: pqqE
MetaCyc pathways: pyrroloquinoline quinone biosynthesis

Wecksler, S.; Stoll, S.; Iavarone, A.; Imsand, E.; Tran, H.; Britt, R.; Klinman, J. Interaction of PqqE and PqqD in the pyrroloquinoline quinone (PQQ) biosynthetic pathway links PqqD to the radical SAM superfamily (2010), Chem. Commun. (Camb.), 46, 7031-7033 .
Organisms: Klebsiella pneumoniae
Protein: pqqE (P27507)
Natural substrates and products: a PqqA peptide + S-adenosyl-L-methionine -> a PqqA peptide with linked Glu-Tyr residues + 5'-deoxyadenosine + L-methionine
Cloning: expression in Escherichia coli coli BL21 (DE3) cells
Names used: pqqE

Latham, J.; Iavarone, A.; Barr, I.; Juthani, P.; Klinman, J. PqqD is a novel peptide chaperone that forms a ternary complex with the radical S-adenosylmethionine protein PqqE in the pyrroloquinoline quinone biosynthetic pathway (2015), J. Biol. Chem., 290, 12908-12918 .
Organisms: Methylorubrum extorquens, Methylorubrum extorquens ATCC 14718
Protein: pqqE (P71517) [Methylorubrum extorquens, Methylorubrum extorquens ATCC 14718]
Natural substrates and products: a PqqA peptide + S-adenosyl-L-methionine -> a PqqA peptide with linked Glu-Tyr residues + 5'-deoxyadenosine + L-methionine (the enzyme is involved in the pyrroloquinoline quinone biosynthetic pathway. PqqE is a radical S-adenosylmethionine protein with a C-terminal SPASM domain, and is proposed to catalyze the formation of a carbon-carbon bond between the glutamate and tyrosine side chains of the peptide substrate PqqA) [Methylorubrum extorquens, Methylorubrum extorquens ATCC 14718]
Substrates and products: a PqqA peptide + S-adenosyl-L-methionine -> a PqqA peptide with linked Glu-Tyr residues + 5'-deoxyadenosine + L-methionine (PqqE is a radical S-adenosylmethionine protein with a C-terminal SPASM domain, and is proposed to catalyze the formation of a carbon-carbon bond between the glutamate and tyrosine side chains of the peptide substrate PqqA) [Methylorubrum extorquens, Methylorubrum extorquens ATCC 14718]
Activators (+): PqqD (PqqD is a peptide Chaperone that forms a ternary complex with the radical S-adenosylmethionine protein PqqE. The stoichiometry of the MePqqD and MePqqE interaction is 1:1. PqqD is a 10 kDa protein with an unknown function, but is essential for production of pyrroloquinoline quinone) [Methylorubrum extorquens]
Function: metabolism (the enzyme is involved in the pyrroloquinoline quinone biosynthetic pathway) [Methylorubrum extorquens]
Names used: pqqE [Methylorubrum extorquens]

Barr, I.; Latham, J.; Iavarone, A.; Chantarojsiri, T.; Hwang, J.; Klinman, J. Demonstration that the radical S-adenosylmethionine (SAM) enzyme PqqE catalyzes de novo carbon-carbon cross-linking within a peptide substrate PqqA in the presence of the peptide chaperone PqqD (2016), J. Biol. Chem., 291, 8877-8884 .
Organisms: Methylorubrum extorquens, Methylorubrum extorquens ATCC 14718
Protein: pqqE (P71517) [Methylorubrum extorquens, Methylorubrum extorquens ATCC 14718]
Natural substrates and products: a PqqA peptide + S-adenosyl-L-methionine -> a PqqA peptide with linked Glu-Tyr residues + 5'-deoxyadenosine + L-methionine [Methylorubrum extorquens, Methylorubrum extorquens ATCC 14718]
Substrates and products: a PqqA peptide + S-adenosyl-L-methionine -> a PqqA peptide with linked Glu-Tyr residues + 5'-deoxyadenosine + L-methionine (the enzyme catalyzes the carbon-carbon bond formation between a Glu15 and Tyr19 side chain within the small peptide substrate PqqA. Intramolecular cross-linking reaction between PqqA residues) [Methylorubrum extorquens, Methylorubrum extorquens ATCC 14718]
Cofactors: iron-sulfur centre (the enzyme contains three Fe-S centers, at least two of which are present as [4Fe-4S]. PqqD interacts specifically with the radical SAM enzyme PqqE, causing a perturbation in the electronic environment around the [4Fe-4S]+ clusters) [Methylorubrum extorquens]
Activators (+): PqqD (PqqE activity is dependent on the accessory protein PqqD. The intramolecular cross-linking reaction that occurs between PqqA residues is dependent on PqqE, the peptide chaperone PqqD, and the flavodoxin reductase system) [Methylorubrum extorquens]
Function: metabolism (the enzyme is involved in the pyrroloquinoline quinone biosynthetic pathway) [Methylorubrum extorquens]
Names used: pqqE [Methylorubrum extorquens]